Pathway: lipoprotein biosynthesis (diacylglyceryl transfer)
Organism: Bordetella parapertussis (strain 12822 / ATCC BAA-587 / NCTC 13253)

Class: Protein modification

Member: Phosphatidylglycerol--prolipoprotein diacylglyceryl transferase, gene lgt (BPP3771), UniProt Q7W496, EC 2.5.1.145
  L-cysteinyl-[prolipoprotein] + a 1,2-diacyl-sn-glycero-3-phospho-(1'-sn-glycerol) = an S-1,2-diacyl-sn-glyceryl-L-cysteinyl-[prolipoprotein] + sn-glycerol 1-phosphate + H(+) [RHEA:56712]
  Location: Cell inner membrane; Multi-pass membrane protein
  Evidence for the pathway: by sequence model
